ESX secretion-associated protein EspJ
KEGG ortholog K27100
Symbol: espJ

## Genes in model organisms
- Mycobacterium tuberculosis H37Rv: espJ
